Transcription factor: CREB1 (cAMP responsive element binding protein 1)
Species: Homo sapiens
Database: HTRIdb
Content: experimentally verified transcription factor binding to human genes, grouped by technique and paper

Chromatin Immunoprecipitation, PMID 18583320 (1):
STAR

Chromatin Immunoprecipitation, PMID 18599546 (1):
- GNRH2 (gonadotropin releasing hormone 2)

Chromatin Immunoprecipitation, PMID 18676374 (1):
- MUC5AC (mucin 5AC, oligomeric mucus/gel-forming)

Chromatin Immunoprecipitation, PMID 19340300 (1):
CDKN2A

Chromatin Immunoprecipitation, PMID 19564345 (1):
IL10

Chromatin Immunoprecipitation, PMID 20136501 (1):
SERPINE1

Chromatin Immunoprecipitation, PMID 20149803 (1):
- MALAT1 (metastasis associated lung adenocarcinoma transcript 1)

Chromatin Immunoprecipitation, PMID 20156195 (1):
- HCRTR2 (hypocretin receptor 2)

Chromatin Immunoprecipitation, PMID 21075212 (1):
RAB25

Electrophoretic Mobility Shift Assay, PMID 10542244 (1):
- BCL2 (BCL2 apoptosis regulator)

Electrophoretic Mobility Shift Assay, PMID 15229398 (1):
UGT8

Electrophoretic Mobility Shift Assay, PMID 15879136 (1):
- IFNG (interferon gamma)

Electrophoretic Mobility Shift Assay, PMID 17761951 (1):
UXT

Electrophoretic Mobility Shift Assay, PMID 20042643 (1):
SPRR1B

Electrophoretic Mobility Shift Assay, PMID 21266110 (1):
NOLC1

Electrophoretic Mobility Shift Assay, PMID 8645191 (1):
REN

Electrophoretic Mobility Shift Assay, PMID 8803927 (1):
FN1

Electrophoretic Mobility Shift Assay, PMID 8999965 (1):
PCSK1
